grt1 regulon
Schizosaccharomyces pombe, Gene Ontology annotations (PomBase)

Regulator gene: SPBPB8B6.04c, transcription factor Grt1

Targets (7):
- SPOM_SPAC1039.02 (SPAC1039.02), phosphoprotein phosphatase: target of RNA polymerase II cis-regulatory region sequence-specific DNA binding, high-throughput direct assay, PMID 40015273
- SPOM_SPAC26F1.11 (SPAC26F1.11), uncharacterized protein: target of RNA polymerase II cis-regulatory region sequence-specific DNA binding, high-throughput direct assay, PMID 40015273
- arc3 (SPBC1778.08c), ARP2/3 actin-organizing complex subunit Arc21: target of RNA polymerase II cis-regulatory region sequence-specific DNA binding, high-throughput direct assay, PMID 40015273
- SPOM_SPBC1778.09 (SPBC1778.09), GTPase-activating protein: target of RNA polymerase II cis-regulatory region sequence-specific DNA binding, high-throughput direct assay, PMID 40015273
- mrs2 (SPBC25H2.08c), magnesium ion transporter Mrs2: target of RNA polymerase II cis-regulatory region sequence-specific DNA binding, high-throughput direct assay, PMID 40015273
- mic19 (SPBC25H2.09), protein Mic19: target of RNA polymerase II cis-regulatory region sequence-specific DNA binding, high-throughput direct assay, PMID 40015273
- SPOM_SPNCRNA.1054 (SPNCRNA.1054), ncRNA: target of RNA polymerase II cis-regulatory region sequence-specific DNA binding, high-throughput direct assay, PMID 40015273
